Proposed mechanistic illustration of chondroprotective effects of AKBA against MIA-induced osteoarthritis
Acetyl-11-keto-beta-boswellic acid ameliorates monosodium iodoacetate-induced osteoarthritis in rats: implications of HMGB1/TLR4/NF-κB and Nrf2/HO-1. Hagar B. Abo-Zalam, et al. Front Pharmacol. 2025 Dec 01;16(NA). PMC12702862, F11

Proposed mechanistic illustration of chondroprotective effects of AKBA against MIA-induced osteoarthritis. AKBA activates the Nrf2/HO-1 antioxidant pathway, leading to enhanced cellular defense and redox balance, while concurrently inhibiting the HMGB1/TLR4/NF-κB inflammatory cascade. These effects collectively suppress necroptosis-related signaling (p-RIPK1, p-RIPK3, and p-MLKL) and downregulate microRNAs (miR-34a-5p and miR-146a). Together, these interactions contribute to restoring cartilage matrix homeostasis and mitigating osteoarthritic progression. AKBA, 3-O-Acetyl-11-keto-β-boswellic acid; CTX-II, crosslinked C-telopeptide of type II collagen; DAMPs, damage-associated molecular patterns; HMGB1, high mobility group box 1; HO-1, heme oxygenase-1; MDA, malondialdehyde; MIA, Monosodium iodoacetate; miRs, microRNAs; MLKL, mixed lineage kinase domain-like protein; NF-κB, nuclear factor kappa B; Nrf2, nuclear factor erythroid 2-related factor-2; p-RIPK1, phosphorylated receptor-interacting protein kinase 1; RIPK3, r phosphorylated-receptor-interacting protein kinase-3; SOD, superoxide dismutase; MMP-13, matrix metalloproteinase-13; SOX9, SRY-box transcription factor 9; TIMP-1, tissue inhibitor of metalloproteinase; TLR4, toll-like receptor 4; TNF-α, tumor necrosis factor-α

Possible Homo sapiens genes, matched automatically to the figure's text: MLKL, HMGB1, TLR4, RIPK1, RIPK3, TIMP1, MMP13, SOX9
